Class: G protein-coupled receptor

Members:
1. MAS1: MAS1 (MAS1 proto-oncogene, G protein-coupled receptor)
2. BB3 receptor: BRS3 (bombesin receptor subtype 3)
3. GPR17: GPR17 (G protein-coupled receptor 17)

Target family: Mas1, BB3/Brs3, GPR17